Organism: Thapsia garganica (Deadly carrot) (Elaeoselinum garganicum)

Member: Sesquiterpene synthase 1, gene STS1, UniProt K4L9M2, EC 4.2.3.13
  (2E,6E)-farnesyl diphosphate = (1S,8aR)-delta-cadinene + diphosphate [RHEA:19525] PMID:22938155
  Cofactors: Mn(2+), Mg(2+)
  Location: Cytoplasm
Member: Sesquiterpene synthase 2, gene STS2, UniProt K4LMW2, EC 4.2.3.143
  (2E,6E)-farnesyl diphosphate + H2O = kunzeaol + diphosphate [RHEA:36063] PMID:22938155
  Cofactors: Mn(2+), Mg(2+)
  Location: Cytoplasm
  Function: Involved in the biosynthesis of kunzeaol. Produces mainly (-)-germacrene D along with gamma-cadinene.

Pathway: terpenoid biosynthesis (secondary metabolite biosynthesis) in Thapsia garganica (Deadly carrot) (Elaeoselinum garganicum).
